Hoxb9 (MGI:MGI:96190)
Organism: Mus musculus
Type: Gene Ontology causal activity model

Annotated activities:
- Hoxb9 acts causally upstream of or within embryonic skeletal system development (results in development of C6 vertebra) [genetic interaction: PMID 10885747]
- Hoxb9 acts causally upstream of or within anterior/posterior pattern specification (occurs in L3 vertebra) [genetic interaction: PMID 17626057]
- Hoxb9 acts causally upstream of or within embryonic skeletal system development (results in development of L1 vertebra) [genetic interaction: PMID 17626057]
- Hoxb9 acts causally upstream of or within embryonic skeletal system development (results in development of C2 vertebra) [genetic interaction: PMID 10885747]
- Hoxb9 acts causally upstream of or within anterior/posterior pattern specification (occurs in sternum) [genetic interaction: PMID 17626057]
- Hoxb9 acts causally upstream of or within embryonic skeletal system development (results in development of T4 vertebra) [genetic interaction: PMID 10885747]
- Hoxb9 acts causally upstream of or within embryonic skeletal system development (results in development of T2 vertebra) [genetic interaction: PMID 10885747]
- Hoxb9 acts causally upstream of or within embryonic skeletal system development (results in development of L2 vertebra) [genetic interaction: PMID 17626057]
- Hoxb9 acts causally upstream of or within mammary gland development (results in development of mammary gland) [genetic interaction: PMID 9892669]
- Hoxb9 acts causally upstream of or within anterior/posterior pattern specification (occurs in L4 vertebra) [genetic interaction: PMID 17626057]
- Hoxb9 acts causally upstream of or within embryonic skeletal system development (results in development of T1 vertebra) [genetic interaction: PMID 10885747]
- Hoxb9 acts causally upstream of or within embryonic skeletal system development (results in development of L4 vertebra) [genetic interaction: PMID 17626057]
- Hoxb9 acts causally upstream of or within anterior/posterior pattern specification (occurs in rib) [genetic interaction: PMID 17626057, PMID 9013929]
- Hoxb9 acts causally upstream of or within embryonic skeletal system development (results in development of T3 vertebra) [genetic interaction: PMID 10885747]
- Hoxb9 acts causally upstream of or within embryonic skeletal system development (results in development of sternum) [genetic interaction, mutant phenotype: PMID 17626057, PMID 9013929]
- Hoxb9 acts causally upstream of or within embryonic skeletal system development (results in development of rib) [genetic interaction: PMID 17626057]
- Hoxb9 acts causally upstream of or within embryonic skeletal system development (results in development of C1 vertebra) [genetic interaction: PMID 10885747]
- Hoxb9 acts causally upstream of or within embryonic skeletal system development (results in development of T1 rib) [mutant phenotype: PMID 9013929]
- Hoxb9 acts causally upstream of or within embryonic skeletal system development (results in development of C7 vertebra) [genetic interaction: PMID 10885747]
- Hoxb9 acts causally upstream of or within embryonic skeletal system development (results in development of L3 vertebra) [genetic interaction: PMID 17626057]
- Hoxb9 acts causally upstream of or within embryonic skeletal system development (results in development of T2 rib) [mutant phenotype: PMID 9013929]
- Hoxb9 acts causally upstream of or within positive regulation of transcription by RNA polymerase II [direct assay: PMID 18787068]
- Hoxb9 acts causally upstream of or within anterior/posterior pattern specification (occurs in vertebral column) [genetic interaction: PMID 10885747]
- Hoxb9 acts causally upstream of or within anterior/posterior pattern specification (occurs in L2 vertebra) [genetic interaction: PMID 17626057]
- Hoxb9 acts causally upstream of or within anterior/posterior pattern specification (occurs in L1 vertebra) [genetic interaction: PMID 17626057]
- Hoxb9 acts causally upstream of or within embryonic skeletal system development (results in development of T8 vertebra) [genetic interaction: PMID 10885747]